iNF517: Exchange (part 2 of 2)
Organism: Lactococcus lactis subsp. cremoris MG1363
371 reactions and 337 genes.

reaction | equation | compartment | EC | gene rule | PMID
ACALD: Acetaldehyde dehydrogenase (acetylating) | Acetaldehyde + CoA + NAD+ <=> Acetyl-CoA + H+ + NADH | cytosol | 1.2.1.10 | LLMG_RS12215 | -
ACCOAC: Acetyl-CoA carboxylase | Acetyl-CoA + ATP + Bicarbonate => ADP + H+ + Malonyl CoA + Phosphate | cytosol | 6.4.1.2 | LLMG_RS08920 and LLMG_RS08940 and LLMG_RS08930 and LLMG_RS08925 and (LLMG_RS09820 or LLMG_RS10805) | -
HISTP: Histidinol-phosphatase | H2O + L-Histidinol phosphate => L-Histidinol + Phosphate | cytosol | 3.1.3.15 | LLMG_RS06530 | -
HISTD: Histidinol dehydrogenase | H2O + L-Histidinol + 2 NAD+ => 3 H+ + L-Histidine + 2 NADH | cytosol | 1.1.1.23 | LLMG_RS06565 | -
CBPS: Carbamoyl-phosphate synthase (glutamine-hydrolysing) | 2 ATP + L-Glutamine + H2O + Bicarbonate => 2 ADP + Carbamoyl phosphate + L-Glutamate + 2 H+ + Phosphate | cytosol | 6.3.5.5 | LLMG_RS04565 and LLMG_RS05530 | -
CTPS2: CTP synthase (glutamine) | ATP + L-Glutamine + H2O + UTP => ADP + CTP + L-Glutamate + 2 H+ + Phosphate | cytosol | 6.3.4.2 | LLMG_RS02375 | -
RNAS_LLA: RNA synthesis lactis specific | 0.66 ATP + 0.2 CTP + 0.32 GTP + 0.4 H2O + 0.22 UTP => 0.01 RNA biosynthesis lactis + 0.4 ADP + 0.4 H+ + 0.4 Phosphate + Diphosphate | cytosol | - | - | -
PPNCL: Phosphopantothenate-cysteine ligase | D-4'-Phosphopantothenate + CTP + L-Cysteine => N-((R)-4-Phosphopantothenoyl)-L-cysteine + CDP + H+ + Phosphate | cytosol | 6.3.2.5 | LLMG_RS02840 | -
PPCDC: Phosphopantothenoylcysteine decarboxylase | N-((R)-4-Phosphopantothenoyl)-L-cysteine + H+ => CO2 + Pantetheine 4'-phosphate | cytosol | 4.1.1.36 | LLMG_RS02840 | -
CYTK1: Cytidylate kinase (CMP) | ATP + CMP <=> ADP + CDP | cytosol | 2.7.4.25, 2.7.4.14 | LLMG_RS03780 | -
GF6PTA: Glutamine-fructose-6-phosphate transaminase | D-Fructose 6-phosphate + L-Glutamine => D-Glucosamine 6-phosphate + L-Glutamate | cytosol | 2.6.1.16 | LLMG_RS07630 | -
G6PDA: Glucosamine-6-phosphate deaminase | D-Glucosamine 6-phosphate + H2O => D-Fructose 6-phosphate + Ammonium | cytosol | 3.5.99.6 | LLMG_RS04735 | -
MAN6PI: Mannose-6-phosphate isomerase | D-Mannose 6-phosphate <=> D-Fructose 6-phosphate | cytosol | 5.3.1.8 | LLMG_RS08975 | -
TKT2: Transketolase | D-Erythrose 4-phosphate + D-Xylulose 5-phosphate <=> D-Fructose 6-phosphate + Glyceraldehyde 3-phosphate | cytosol | 2.2.1.1 | LLMG_RS04440 | -
TKT1: Transketolase | Alpha-D-Ribose 5-phosphate + D-Xylulose 5-phosphate <=> Glyceraldehyde 3-phosphate + Sedoheptulose 7-phosphate | cytosol | 2.2.1.1 | LLMG_RS04440 | -
S7PI_1: Sedoheptulose 7 phosphate isomerase | Sedoheptulose 7-phosphate <=> D Glycero D manno heptose 7 phosphate | cytosol | - | LLMG_RS11765 | -
PGAMT: Phosphoglucosamine mutase | D-Glucosamine 1-phosphate <=> D-Glucosamine 6-phosphate | cytosol | 5.4.2.10 | glmM | -
GLUPRT: Glutamine phosphoribosyldiphosphate amidotransferase | L-Glutamine + H2O + 5-Phospho-alpha-D-ribose 1-diphosphate => L-Glutamate + Diphosphate + 5-Phospho-beta-D-ribosylamine | cytosol | 2.4.2.14 | LLMG_RS04970 | -
PRAGSr: Phosphoribosylglycinamide synthase | ATP + Glycine + 5-Phospho-beta-D-ribosylamine => ADP + N1-(5-Phospho-D-ribosyl)glycinamide + H+ + Phosphate | cytosol | 6.3.4.13 | LLMG_RS05075 | -
GMPS2: GMP synthase | ATP + L-Glutamine + H2O + Xanthosine 5'-phosphate => AMP + L-Glutamate + GMP + 2 H+ + Diphosphate | cytosol | 6.3.5.2 | LLMG_RS05125 | -
GK1: Guanylate kinase (GMP:ATP) | ATP + GMP <=> ADP + GDP | cytosol | 2.7.4.8 | LLMG_RS10780 | -
GK2: Guanylate kinase  GMPdATP | DATP + GMP <=> DADP + GDP | cytosol | 2.7.4.8 | LLMG_RS10780 | -
DADK: Deoxyadenylate kinase | ATP + DAMP <=> ADP + DADP | cytosol | 2.7.4.11, 2.7.4.13, 2.7.4.3 | LLMG_RS11835 | -
GMPR: GMP reductase | GMP + 2 H+ + NADPH => IMP + NADP+ + Ammonium | cytosol | 1.7.1.7 | LLMG_RS07130 | -
IMPD: IMP dehydrogenase | H2O + IMP + NAD+ => H+ + NADH + Xanthosine 5'-phosphate | cytosol | 1.1.1.205 | LLMG_RS01210 | -
IMPC: IMP cyclohydrolase | H2O + IMP <=> 5-Formamido-1-(5-phospho-D-ribosyl)imidazole-4-carboxamide | cytosol | 2.1.2.3, 3.5.4.10 | LLMG_RS05055 | -
IG3PS_1: Imidazole glycerol 3 phosphate synthase | L-Glutamine + 5-[(5-phospho-1-deoxyribulos-1-ylamino)methylideneamino]-1-(5-phosphoribosyl)imidazole-4-carboxamide => 5-Amino-1-(5-Phospho-D-ribosyl)imidazole-4-carboxamide + D-erythro-1-(Imidazol-4-yl)glycerol 3-phosphate + L-Glutamate + 2 H+ | cytosol | 4.1.3.-, 2.4.2.- | LLMG_RS06540 and hisH | -
PRFGS_1: Phosphoribosylformylglycinamidine synthase | ATP + N2-Formyl-N1-(5-phospho-D-ribosyl)glycinamide + L-Glutamine + H2O => ADP + 2-(Formamido)-N1-(5-phospho-D-ribosyl)acetamidine + L-Glutamate + 2 H+ + Phosphate | cytosol | 6.3.5.3 | LLMG_RS04955 and LLMG_RS04960 and LLMG_RS04965 | -
PRAIS_1: Phosphoribosylaminoimidazole synthetase | ATP + 2-(Formamido)-N1-(5-phospho-D-ribosyl)acetamidine => ADP + 5-amino-1-(5-phospho-D-ribosyl)imidazole + H+ + Phosphate | cytosol | 6.3.3.1 | LLMG_RS05020 | -
AHMMPS_1: 4 amino 5 hydroxymethyl 2 methylpyrimidine synthetase | 5-amino-1-(5-phospho-D-ribosyl)imidazole + H2O => 4-Amino-5-hydroxymethyl-2-methylpyrimidine + Glycolaldehyde + 0.5 O2 + Phosphate | cytosol | - | LLMG_RS07320 or LLMG_RS01990 | -
AIRCr: Phosphoribosylaminoimidazole carboxylase | 5-amino-1-(5-phospho-D-ribosyl)imidazole + CO2 => 5-amino-1-(5-phospho-D-ribosyl)imidazole-4-carboxylate + H+ | cytosol | 4.1.1.21 | LLMG_RS05085 and LLMG_RS05090 | -
ALAt2r_copy2: L alanine reversible transport via proton symport | L-Alanine [extracellular space] + H+ [extracellular space] => L-Alanine [cytosol] + H+ [cytosol] | several | - | - | -
ALAR: Alanine racemase | L-Alanine <=> D-Alanine | cytosol | 5.1.1.1 | LLMG_RS08570 | -
ALAALAr: D-alanine-D-alanine ligase (reversible) | 2 D-Alanine + ATP <=> ADP + D-Alanyl-D-alanine + H+ + Phosphate | cytosol | 6.3.2.4 | LLMG_RS01855 | -
UGLDDS1: UDP N acetylmuramoyl L alanyl D glutamyl L lysyl D alanyl D alanine synthetase alpha glutamate | D-Alanyl-D-alanine + ATP + UDP-N-acetylmuramoyl-L-alanyl-D-glutamyl-L-lysine => ADP + Phosphate + UDP-N-acetylmuramoyl-L-alanyl-D-glutamyl-L-lysyl-D-alanyl-D-alanine | cytosol | 6.3.2.10 | LLMG_RS01860 | -
PAPPT1: Phospho N acetylmuramoyl pentapeptide transferase alpha glutamate | UDP-N-acetylmuramoyl-L-alanyl-D-glutamyl-L-lysyl-D-alanyl-D-alanine + Undecaprenyl phosphate => Undecaprenyl-diphospho-N-acetylmuramoyl-L-alanyl-D-glutamyl-L-lysyl-D-alanyl-D-alanine + UMP | cytosol | 2.7.8.13 | LLMG_RS08440 | -
DALAt2r: D-alanine transport via proton symport | D-Alanine [extracellular space] + H+ [extracellular space] <=> D-Alanine [cytosol] + H+ [cytosol] | several | - | LLMG_RS01925 or LLMG_RS01930 | -
ARGt2r: L arganine reversible transport via proton symport | L-Arginine [extracellular space] + H+ [extracellular space] => L-Arginine [cytosol] + H+ [cytosol] | several | - | - | -
ASNt2r: L asparagine reversible transport via proton symport | L-Asparagine [extracellular space] + H+ [extracellular space] => L-Asparagine [cytosol] + H+ [cytosol] | several | - | - | -
ASPt2r: L aspartate reversible transport via proton symport | L-Aspartate [extracellular space] + H+ [extracellular space] => L-Aspartate [cytosol] + H+ [cytosol] | several | - | - | -
CBMKr_copy1: Carbamate kinase | ATP + CO2 + Ammonium => ADP + Carbamoyl phosphate + 2 H+ | cytosol | 2.7.2.2 | - | -
AALDH: Aryl alcohol dehydrogenase | H+ + NADH + Phenylacetaldehyde <=> NAD+ + Phenylethyl alcohol | cytosol | - | LLMG_RS09975 | -
ACPSc: Acyl carrier protein phosphodiesterase | Acyl carrier protein + H2O => Apoprotein + H+ + Pantetheine 4'-phosphate | cytosol | - | LLMG_RS02035 or LLMG_RS00655 | -
ACPS2: Acyl carrier protein synthase | Apoprotein + CoA => Acyl carrier Protein + H+ + Adenosine 3',5'-bisphosphate | cytosol | - | LLMG_RS08960 and LLMG_RS08575 | -
ADADir: Deoxycytidine kinase | ATP + Deoxycytidine <=> ADP + DCMP + H+ | cytosol | 2.7.1.74, 2.7.1.145, 2.7.1.213 | LLMG_RS03940 | -
CYTK2: Cytidylate kinase (dCMP) | ATP + DCMP <=> ADP + DCDP | cytosol | 2.7.4.13, 2.7.4.14, 2.7.4.25 | LLMG_RS03780 | -
DCMPDA_1: DCMP deaminase | DCMP + H2O => DUMP + Ammonia | cytosol | - | LLMG_RS07150 | -
TMDS_copy1: Thymidylate synthase | DUMP + 5,10-Methylenetetrahydrofolate => 7,8-Dihydrofolate + DTMP | cytosol | 2.1.1.45 | - | -
TMDS_copy2: Thymidylate synthase | DUMP + 5,10-Methylenetetrahydrofolate <=> 7,8-Dihydrofolate + DTMP | cytosol | 2.1.1.45 | LLMG_RS04905 | -
URIDK2r: Uridylate kinase (dUMP) | ATP + DUMP => ADP + DUDP | cytosol | 2.7.4.13, 2.7.4.4, 2.7.4.9 | pyrH | -
ADA: Adenosine deaminase | Adenosine + H2O + H+ => Inosine + Ammonium | cytosol | 3.5.4.4 | LLMG_RS09230 or LLMG_RS01565 | -
ADK2: Adenylate kinase (Inorganic triphosphate) | AMP + Inorganic triphosphate <=> ADP + Diphosphate | cytosol | 2.7.4.3 | LLMG_RS11835 | -
CYSt2r: L cysteine reversible transport via proton symport | L-Cysteine [extracellular space] + H+ [extracellular space] => L-Cysteine [cytosol] + H+ [cytosol] | several | - | - | -
ADK1: Adenylate kinase | AMP + ATP <=> 2 ADP | cytosol | 2.7.4.3 | LLMG_RS11835 | -
ADPDS: Acetyl diaminopimelate deacetylase | N6 Acetyl LL 2 6 diaminoheptanedioate + H2O + H+ => LL-2,6-Diaminoheptanedioate + Acetate | cytosol | - | LLMG_RS01525 | -
DAPE: Diaminopimelate epimerase | LL-2,6-Diaminoheptanedioate <=> Meso-2,6-Diaminoheptanedioate | cytosol | 5.1.1.7 | - | -
DAPDC: Diaminopimelate decarboxylase | Meso-2,6-Diaminoheptanedioate + H+ => CO2 + L-Lysine | cytosol | 4.1.1.20 | LLMG_RS06000 | -
ACKr: Acetate kinase | Acetate + ATP <=> Acetyl phosphate + ADP | cytosol | 2.7.2.15, 2.7.2.1 | LLMG_RS11480 or LLMG_RS11485 | -
CSND: Cytosine deaminase | Cytosine + H2O + H+ => Ammonium + Uracil | cytosol | 3.5.4.1 | LLMG_RS09230 | -
PYNP2r: Pyrimidine-nucleoside phosphorylase (uracil) | Phosphate + Uridine <=> Alpha-D-Ribose 1-phosphate + Uracil | cytosol | 2.4.2.3, 2.4.2.2 | LLMG_RS08650 | -
PPM: Phosphopentomutase | Alpha-D-Ribose 1-phosphate <=> Alpha-D-Ribose 5-phosphate | cytosol | 5.4.2.7, 5.4.2.2 | LLMG_RS08060 | -
PRPPS: Phosphoribosylpyrophosphate synthetase | ATP + Alpha-D-Ribose 5-phosphate <=> AMP + H+ + 5-Phospho-alpha-D-ribose 1-diphosphate | cytosol | 2.7.6.1 | LLMG_RS08760 or LLMG_RS10225 | -
ADPT: Adenine phosphoribosyltransferase | Adenine + 5-Phospho-alpha-D-ribose 1-diphosphate => AMP + Diphosphate | cytosol | 2.4.2.8, 2.4.2.7 | LLMG_RS03160 | -
ATPPRT: ATP phosphoribosyltransferase | ATP + 5-Phospho-alpha-D-ribose 1-diphosphate => Diphosphate + 1-(5-Phosphoribosyl)-ATP | cytosol | 2.4.2.17 | LLMG_RS06570 | -
PRATPP: Phosphoribosyl-ATP pyrophosphatase | H2O + 1-(5-Phosphoribosyl)-ATP => H+ + Diphosphate + 1-(5-Phosphoribosyl)-AMP | cytosol | 3.6.1.31 | LLMG_RS06535 | -
PRAMPC_1: Phosphoribosyl AMP cyclohydrolase | H2O + H+ + 1-(5-Phosphoribosyl)-AMP => 1-(5-Phosphoribosyl)-5-[(5-phosphoribosylamino)methylideneamino]imidazole-4-carboxamide | cytosol | 3.5.4.19 | LLMG_RS06535 | -
PRMICI: 1-(5-phosphoribosyl)-5-[(5-phosphoribosylamino)methylideneamino)imidazole-4-carboxamide isomerase | 1-(5-Phosphoribosyl)-5-[(5-phosphoribosylamino)methylideneamino]imidazole-4-carboxamide <=> 5-[(5-phospho-1-deoxyribulos-1-ylamino)methylideneamino]-1-(5-phosphoribosyl)imidazole-4-carboxamide | cytosol | 5.3.1.16 | LLMG_RS06545 | -
HXPRT: Hypoxanthine phosphoribosyltransferase (Hypoxanthine) | Hypoxanthine + 5-Phospho-alpha-D-ribose 1-diphosphate => IMP + Diphosphate | cytosol | 2.4.2.8 | LLMG_RS05050 or LLMG_RS00090 | -
GUAPRT: Guanine phosphoribosyltransferase | Guanine + 5-Phospho-alpha-D-ribose 1-diphosphate => GMP + Diphosphate | cytosol | 2.4.2.8, 2.4.2.7, 2.4.2.22 | LLMG_RS05050 or LLMG_RS00090 | -
NAPRT: NAPRTase (rev) | H+ + Nicotinate + 5-Phospho-alpha-D-ribose 1-diphosphate => Nicotinate D-ribonucleotide + Diphosphate | cytosol | 2.4.2.11 | LLMG_RS07425 | -
NNATr: Nicotinate-nucleotide adenylyltransferase | ATP + H+ + Nicotinate D-ribonucleotide => Deamino-NAD+ + Diphosphate | cytosol | 2.7.7.18, 2.7.7.1 | LLMG_RS01240 or nadD | -
ORPT: Orotate phosphoribosyltransferase | Orotidine 5'-phosphate + Diphosphate <=> Orotate + 5-Phospho-alpha-D-ribose 1-diphosphate | cytosol | 2.4.2.10 | LLMG_RS07605 | -
DHORDi: Dihydoorotic acid dehydrogenase  irreversible | (S)-Dihydroorotate + O2 <=> Hydrogen peroxide + Orotate | cytosol | 1.3.99.11 | (LLMG_RS05610 and LLMG_RS05615) or LLMG_RS04850 | -
UPPRT: Uracil phosphoribosyltransferase | 5-Phospho-alpha-D-ribose 1-diphosphate + Uracil => Diphosphate + UMP | cytosol | 2.4.2.9 | LLMG_RS10940 | -
XPPT: Xanthine phosphoribosyltransferase | 5-Phospho-alpha-D-ribose 1-diphosphate + Xanthine => Diphosphate + Xanthosine 5'-phosphate | cytosol | 2.4.2.8, 2.4.2.22 | LLMG_RS06820 | -
YUMPS_copy2: YUMP synthetase | Alpha-D-Ribose 5-phosphate + Uracil <=> H2O + Pseudouridine 5 phosphate | cytosol | - | LLMG_RS02350 or truB or llmg_2518 or LLMG_RS01970 or LLMG_RS07670 or LLMG_RS12010 or LLMG_RS06045 | -
YUMPS_copy1: YUMP synthetase | Alpha-D-Ribose 5-phosphate + Uracil => H2O + Pseudouridine 5 phosphate | cytosol | - | LLMG_RS02350 or truB or llmg_2518 or LLMG_RS01970 or LLMG_RS07670 or LLMG_RS12010 or LLMG_RS06045 | -
PYNP4: Pyrimidine nucleoside phosphorylase pyrimidine nucleoside | Phosphate + Pyrimidine nucleoside <=> Pyrimidine + Alpha-D-Ribose 1-phosphate | cytosol | - | deoA | -
PYNP1_copy1: Pyrimidine-nucleoside phosphorylase (cytosine) | Cytosine + Alpha-D-Ribose 1-phosphate => Cytidine + Phosphate | cytosol | 2.4.2.2 | deoA | -
CYTDK1: ATP:cytidine 5'-phosphotransferase | ATP + Cytidine => ADP + CMP + H+ | cytosol | 2.7.1.48, 2.7.1.213 | LLMG_RS03940 | -
CYTDK2: Cytidine kinase (GTP) | Cytidine + GTP => CMP + GDP + H+ | cytosol | 2.7.1.48, 2.7.1.213 | LLMG_RS03940 | -
CYTD: Cytidine deaminase | Cytidine + H2O + H+ => Ammonium + Uridine | cytosol | 3.5.4.5 | LLMG_RS05395 | -
URIK1: Uridine kinase  ATPUridine | ATP + Uridine => ADP + H+ + UMP | cytosol | 2.7.1.48, 2.7.1.213 | LLMG_RS03940 | -
URIK2: Uridine kinase (GTP:Uridine) | GTP + Uridine => GDP + H+ + UMP | cytosol | 2.7.1.48 | LLMG_RS03940 | -
URIK3: Uridine kinase (ITP:Uridine) | ITP + Uridine => H+ + IDP + UMP | cytosol | 2.7.1.48 | LLMG_RS03940 | -
PYNP1_copy2: Pyrimidine-nucleoside phosphorylase (cytosine) | Cytosine + Alpha-D-Ribose 1-phosphate <=> Cytidine + Phosphate | cytosol | 2.4.2.2 | deoA | -
ITCY: ITP:cytidine 5'-phosphotransferase | Cytidine + ITP => CMP + H+ + IDP | cytosol | 2.7.1.48 | LLMG_RS03940 | -
DNAS_LLA: DNA synthesis LLA specific | 1.37 ATP + 0.32 DATP + 0.18 DCTP + 0.18 DGTP + 0.32 DTTP + 1.37 H2O => 0.01 DNA composition lactis specific + 1.37 ADP + 1.37 H+ + 1.37 Phosphate + Diphosphate | cytosol | - | - | -
AGDC: N-acetylglucosamine-6-phosphate deacetylase | N-Acetyl-D-glucosamine 6-phosphate + H2O => Acetate + D-Glucosamine 6-phosphate | cytosol | 3.5.1.25 | LLMG_RS05670 | -
ARGabc: L-arginine transport via ABC system | L-Arginine [extracellular space] + ATP [cytosol] + H2O [cytosol] => ADP [cytosol] + L-Arginine [cytosol] + H+ [cytosol] + Phosphate [cytosol] | several | 3.6.3.21 | LLMG_RS09920 and glnQ and LLMG_RS02805 | -
BG_CELLB: Beta glucosidase  cellobiose | Cellobiose + H2O => 2 D-Glucose | extracellular space | 3.2.1.21, 3.2.1.74 | LLMG_RS01005 | -
ATPS3r: ATP synthase three protons for one ATP | ADP [cytosol] + 3 H+ [extracellular space] + Phosphate [cytosol] <=> ATP [cytosol] + H2O [cytosol] + 2 H+ [cytosol] | several | - | LLMG_RS09730 and LLMG_RS09735 and LLMG_RS09740 and LLMG_RS09745 and LLMG_RS09750 and LLMG_RS09755 and LLMG_RS09760 and LLMG_RS09765 | -
CHITN1: Chitinase intracellular | Chitin monomer + H2O => N-Acetyl-D-glucosamine | cytosol | - | LLMG_RS11045 | -
CPPPGO: Coproporphyrinogen oxidase (O2 required) | Coproporphyrinogen III + 2 H+ + O2 => 2 CO2 + 2 H2O + Protoporphyrinogen IX | cytosol | 1.3.3.3 | LLMG_RS07160 | -
CMLDC: 4 carboxymuconolactone decarboxylase | 4-Carboxymuconolactone => 5-Oxo-4,5-dihydrofuran-2-acetate + CO2 + H+ | cytosol | 4.1.1.44 | LLMG_RS11185 or LLMG_RS04935 | -
CTPS1: CTP synthase  NH3 | ATP + Ammonium + UTP => ADP + CTP + 2 H+ + Phosphate | cytosol | 6.3.4.2 | LLMG_RS02375 | -
CYSTGL: Cystathionine g lyase | L-Cystathionine + H2O => 2-Oxobutanoate + L-Cysteine + Ammonium | cytosol | 4.4.1.1 | LLMG_RS08915 | -
DCYTD: Deoxycytidine deaminase | Deoxycytidine + H2O + H+ => Deoxyuridine + Ammonium | cytosol | 3.5.4.5 | LLMG_RS05395 | -
DGNSK: Deoxyguanosine kinase | ATP + Deoxyguanosine => ADP + DGMP + H+ | cytosol | 2.7.1.74, 2.7.1.145, 2.7.1.113 | LLMG_RS02445 or LLMG_RS06755 | -
DINSK: Deoxyinosine kinase | ATP + Deoxyinosine => ADP + DIMP | cytosol | - | LLMG_RS02445 | -
DADNK: Deoxyadenosine kinase | ATP + Deoxyadenosine => ADP + DAMP + H+ | cytosol | 2.7.1.74, 2.7.1.145, 2.7.1.76 | LLMG_RS06755 or LLMG_RS02445 | -
DHAD1: Dihydroxy-acid dehydratase (2,3-dihydroxy-3-methylbutanoate) | (R)-2,3-Dihydroxy-3-methylbutanoate => 3-Methyl-2-oxobutanoate + H2O | cytosol | 4.2.1.9 | LLMG_RS06490 | -
DPCOAK: Dephospho-CoA kinase | ATP + Dephospho-CoA => ADP + CoA + H+ | cytosol | 2.7.1.24 | LLMG_RS03290 | -
DRBK: Deoxyribokinase | ATP + Deoxyribose => 2-Deoxy-D-ribose 5-phosphate + ADP + H+ | cytosol | 2.7.1.15 | LLMG_RS04050 | -
FMETDF: Formylmethionine deformylase | N Formyl L methionine + H2O => Formate + L-Methionine | cytosol | 3.5.1.31 | LLMG_RS02790 | -
HCO3E: HCO3 equilibration reaction | CO2 + H2O <=> H+ + Bicarbonate | cytosol | 4.2.1.1 | - | -
G5SD: Glutamate-5-semialdehyde dehydrogenase | L-Glutamate 5-phosphate + H+ + NADPH => L-Glutamate 5-semialdehyde + NADP+ + Phosphate | cytosol | 1.2.1.41 | LLMG_RS04530 | -
G5SADs: L-glutamate 5-semialdehyde dehydratase (spontaneous) | L-Glutamate 5-semialdehyde <=> 1-Pyrroline-5-carboxylate + H2O + H+ | cytosol | - | - | -
P5CR: Pyrroline-5-carboxylate reductase | 1-Pyrroline-5-carboxylate + 2 H+ + NADPH => NADP+ + L-Proline | cytosol | 1.5.1.2 | LLMG_RS10365 | -
ILEt2r_copy1: L isoleucine reversible transport via proton symport | H+ [extracellular space] + L-Isoleucine [extracellular space] => H+ [cytosol] + L-Isoleucine [cytosol] | several | - | - | - Closed in the default model.
GALM: Aldose 1 epimerase | D-Galactose <=> Alpha D galactose | cytosol | - | LLMG_RS11215 | -
GALK2: Galactokinase | Alpha D galactose + ATP => ADP + Alpha-D-Galactose 1-phosphate + H+ | cytosol | - | LLMG_RS11210 | -
GALT: Galactose 1 phosphate uridylyltransferase | Alpha-D-Galactose 1-phosphate + H+ + UTP <=> Diphosphate + UDPgalactose | cytosol | 2.7.7.10, 2.7.7.64 | LLMG_RS11205 | -
GTPCII: GTP cyclohydrolase II | GTP + 3 H2O => 2 5 Diamino 6 hydroxy 4 5 phosphoribosylamino pyrimidine + Formate + 2 H+ + Diphosphate | cytosol | - | LLMG_RS07700 | -
DHPPDA: Diaminohydroxyphosphoribosylaminopyrimidine deaminase | 2 5 Diamino 6 hydroxy 4 5 phosphoribosylamino pyrimidine + H2O + H+ => 5-Amino-6-(5'-phosphoribosylamino)uracil + Ammonium | cytosol | - | LLMG_RS07710 | -
APRAUR: 5-amino-6-(5-phosphoribosylamino)uracil reductase | 5-Amino-6-(5'-phosphoribosylamino)uracil + H+ + NADPH => 5-Amino-6-(5'-phosphoribitylamino)uracil + NADP+ | cytosol | 1.1.1.193 | LLMG_RS07710 | -
GTHPi: Glutathione peridoxase | 2 Reduced glutathione + Hydrogen peroxide => Oxidized glutathione + 2 H2O | cytosol | 1.11.1.9 | LLMG_RS05525 | - Closed in the default model.
GPDDA4: Glycerophosphodiester phosphodiesterase (Glycerophosphoglycerol) | Glycerophosphoglycerol + H2O => Glycerol 3-phosphate + Glycerol + H+ | cytosol | 3.1.4.46 | LLMG_RS11405 or LLMG_RS00415 | -
GTPDPK: GTP diphosphokinase | ATP + GTP => AMP + Guanosine 3'-diphosphate 5'-triphosphate + H+ | cytosol | 2.7.6.5 | LLMG_RS01960 or LLMG_RS00605 | -
GUI1: Glucuronate isomerase (D-glucuronate) | D-Glucuronate <=> D-Fructuronate | cytosol | 5.3.1.12 | LLMG_RS04410 | -
MANAO: Mannonate oxidoreductase | D-Mannonate + NAD+ <=> D-Fructuronate + H+ + NADH | cytosol | 1.1.1.57 | LLMG_RS04390 | -
GUI2: Glucuronate isomerase (D-galacturonate) | D-Galacturonate <=> D-Tagaturonate | cytosol | 5.3.1.12 | LLMG_RS04410 | -
HCYSMT: Homocysteine S-methyltransferase | S-Adenosyl-L-methionine + L-Homocysteine => S-Adenosyl-L-homocysteine + H+ + L-Methionine | cytosol | 2.1.1.10 | LLMG_RS08455 | -
HIBD: 3 hydroxyisobutyrate dehydrogenase | 3-Hydroxy-2-methylpropanoate + NAD+ => 2-Methyl-3-oxopropanoate + H+ + NADH | cytosol | - | LLMG_RS12530 | -
GNKr: Gluconokinase | ATP + D Gluconate => 6-Phospho-D-gluconate + ADP + H+ | cytosol | 2.7.1.12 | LLMG_RS12400 | -
GND: Phosphogluconate dehydrogenase | 6-Phospho-D-gluconate + NADP+ => CO2 + NADPH + D-Ribulose 5-phosphate | cytosol | 1.1.1.44, 1.1.1.351 | LLMG_RS12405 or LLMG_RS03045 | -
DB4PS: 3,4-Dihydroxy-2-butanone-4-phosphate synthase | D-Ribulose 5-phosphate => 3,4-dihydroxy-2-butanone 4-phosphate + Formate + H+ | cytosol | 4.1.99.12 | LLMG_RS07700 | -
RBFSa: Riboflavin synthase | 4-(1-D-Ribitylamino)-5-aminouracil + 3,4-dihydroxy-2-butanone 4-phosphate => 6,7-Dimethyl-8-(1-D-ribityl)lumazine + 2 H2O + Phosphate | cytosol | 2.5.1.9, 2.5.1.78 | LLMG_RS07705 | -
RBFSb: Riboflavin synthase | 2 6,7-Dimethyl-8-(1-D-ribityl)lumazine => 4-(1-D-Ribitylamino)-5-aminouracil + Riboflavin | cytosol | 2.5.1.9 | ribH | -
FLVR_1: Flavin reductase | H+ + NADPH + Riboflavin => NADP+ + Reduced riboflavin | cytosol | 1.5.1.41, 1.5.1.30 | LLMG_RS02910 | -
RBFK: Riboflavin kinase | ATP + Riboflavin => ADP + FMN + H+ | cytosol | 2.7.1.26 | LLMG_RS07215 | -
FMNAT: FMN adenylyltransferase | ATP + FMN + H+ => FAD + Diphosphate | cytosol | 2.7.7.2 | LLMG_RS07215 | -
RPE: Ribulose 5-phosphate 3-epimerase | D-Ribulose 5-phosphate <=> D-Xylulose 5-phosphate | cytosol | 5.1.3.1 | LLMG_RS04875 or LLMG_RS11000 | -
GPDDA1: Glycerophosphodiester phosphodiesterase (Glycerophosphocholine) | Sn-Glycero-3-phosphocholine + H2O => Choline + Glycerol 3-phosphate + H+ | cytosol | 3.1.4.46, 3.1.4.2 | LLMG_RS11405 or LLMG_RS00415 | -
GPDDA2: Glycerophosphodiester phosphodiesterase (Glycerophosphoethanolamine) | Sn-Glycero-3-phosphoethanolamine + H2O => Ethanolamine + Glycerol 3-phosphate + H+ | cytosol | 3.1.4.46, 3.1.4.2 | LLMG_RS11405 or LLMG_RS00415 | -
LEUt2r_copy1: L leucine reversible transport via proton symport | H+ [extracellular space] + L-Leucine [extracellular space] => H+ [cytosol] + L-Leucine [cytosol] | several | - | - | - Closed in the default model.
HSST: Homoserine O-succinyltransferase | L-Homoserine + Succinyl-CoA => CoA + O-Succinyl-L-homoserine | cytosol | 2.3.1.46 | LLMG_RS10960 | -
HSDy: Homoserine dehydrogenase (NADPH) | L-Homoserine + NADP+ <=> L-Aspartate 4-semialdehyde + H+ + NADPH | cytosol | 1.1.1.3 | LLMG_RS06750 | -
HSK: Homoserine kinase | ATP + L-Homoserine => ADP + H+ + O-Phospho-L-homoserine | cytosol | 2.7.1.39 | LLMG_RS06745 | -
METS: Methionine synthase | 5-Methyltetrahydrofolate + L-Homocysteine => H+ + L-Methionine + 5,6,7,8-Tetrahydrofolate | cytosol | 2.1.1.13 | - | -
NADN: NAD nucleosidase | H2O + NAD+ => ADPribose + H+ + Nicotinamide | cytosol | 3.5.1.-, 3.2.2.5, 3.2.2.6 | - | -
ADPRDP: ADPribose diphosphatase | ADPribose + H2O => AMP + 2 H+ + Alpha-D-Ribose 5-phosphate | cytosol | 3.6.1.13 | LLMG_RS10355 or LLMG_RS10755 | -
NNAM: Nicotinamidase | H2O + Nicotinamide <=> Nicotinate + Ammonium | cytosol | 3.5.1.19 | LLMG_RS01445 | -
IPDDI: Isopentenyl-diphosphate D-isomerase | Isopentenyl diphosphate <=> Dimethylallyl diphosphate | cytosol | 5.3.3.2 | LLMG_RS02185 | -
IPPMIa: 3-isopropylmalate dehydratase | 3-Carboxy-2-hydroxy-4-methylpentanoate <=> 2-Isopropylmaleate + H2O | cytosol | 4.2.1.33 | LLMG_RS06500 and LLMG_RS06510 | -
IPPMIb: 2-isopropylmalate hydratase | 2-Isopropylmaleate + H2O <=> 3-Carboxy-3-hydroxy-4-methylpentanoate | cytosol | 4.2.1.33 | LLMG_RS06500 and LLMG_RS06510 | -
MALLAC: Malolactic enzyme | H+ + L-Malate => CO2 + L-Lactate | cytosol | - | LLMG_RS08250 | -
MALTabc: Maltose transport via ABC system | ATP [cytosol] + H2O [cytosol] + Maltose [extracellular space] => ADP [cytosol] + H+ [cytosol] + Maltose [cytosol] + Phosphate [cytosol] | several | 3.6.3.19 | LLMG_RS03810 and LLMG_RS03815 and LLMG_RS03820 | -
AMALT1: Amylomaltase (maltotriose) | Maltose + Maltotriose => D-Glucose + Maltotetraose | cytosol | 2.4.1.25 | llmg_1875 | -
HEX1: Hexokinase (D-glucose:ATP) | ATP + D-Glucose => ADP + D-Glucose 6-phosphate + H+ | cytosol | 2.7.1.1, 2.7.1.2 | LLMG_RS11535 | -
G6PDH2r: Glucose 6-phosphate dehydrogenase | D-Glucose 6-phosphate + NADP+ <=> 6-phospho-D-glucono-1,5-lactone + H+ + NADPH | cytosol | 1.1.1.363, 1.1.1.49 | LLMG_RS12560 | -
PGL: 6-phosphogluconolactonase | 6-phospho-D-glucono-1,5-lactone + H2O => 6-Phospho-D-gluconate + H+ | cytosol | 3.1.1.31 | LLMG_RS12210 | -
G6PI: Glucose 6 phosphate isomerase | D-Glucose 6-phosphate <=> Beta D glucose 6 phosphate | cytosol | 5.3.1.9, 5.1.3.15 | pgi | -
PGMT_B: B phosphoglucomutase | Beta D glucose 6 phosphate <=> Beta D Glucose 1 phosphate | cytosol | 5.4.2.6 | LLMG_RS02315 | -
MPL: Maltose phosphorylase | Maltose + Phosphate <=> Beta D Glucose 1 phosphate + D-Glucose | cytosol | 2.4.1.8 | LLMG_RS03850 or LLMG_RS02310 | -
XYLI2: Xylose isomerase | D-Glucose <=> D-Fructose | cytosol | 5.3.1.5 | LLMG_RS05100 | -
HEX7: Hexokinase (D-fructose:ATP) | ATP + D-Fructose => ADP + D-Fructose 6-phosphate + H+ | cytosol | 2.7.1.1, 2.7.1.4 | LLMG_RS05120 | -
PGMT: Phosphoglucomutase | D-Glucose 1-phosphate <=> D-Glucose 6-phosphate | cytosol | 5.4.2.2, 5.4.2.8, 5.4.2.5 | glmM | -
AMALT2: Amylomaltase (maltotetraose) | Maltose + Maltotetraose => D-Glucose + Maltopentaose | cytosol | 2.4.1.25 | llmg_1875 | -
AMALT3: Amylomaltase (maltopentaose) | Maltose + Maltopentaose => D-Glucose + Maltohexaose | cytosol | 2.4.1.25 | llmg_1875 | -
AMALT4: Amylomaltase (maltohexaose) | Maltose + Maltohexaose => D-Glucose + Maltoheptaose | cytosol | 2.4.1.25 | llmg_1875 | -
MALT: Alpha glucosidase | H2O + Maltose => 2 D-Glucose | cytosol | 3.2.1.20 | LLMG_RS03845 | -
PNTOt2: Pantothenate reversible transport via proton symport | H+ [extracellular space] + (R)-Pantothenate [extracellular space] <=> H+ [cytosol] + (R)-Pantothenate [cytosol] | several | - | - | -
METabc: L-methionine transport via ABC system | ATP [cytosol] + H2O [cytosol] + L-Methionine [extracellular space] => ADP [cytosol] + H+ [cytosol] + L-Methionine [cytosol] + Phosphate [cytosol] | several | - | (LLMG_RS01760 and LLMG_RS01755 and LLMG_RS01740) or (LLMG_RS01760 and LLMG_RS01755 and LLMG_RS01735) or (LLMG_RS01760 and LLMG_RS01755 and LLMG_RS01730) or (LLMG_RS01760 and LLMG_RS01755 and LLMG_RS01750) | -
PFK_2: Phosphofructokinase | ATP + D-Tagatose 6-phosphate => ADP + H+ + D-Tagatose 1,6-biphosphate | cytosol | 2.7.1.11, 2.7.1.144, 2.7.1.56 | LLMG_RS07905 | -
MI1PP: Myo-inositol 1-phosphatase | H2O + 1D-myo-Inositol 1-phosphate => Myo-Inositol + Phosphate | cytosol | 3.1.3.25 | LLMG_RS02625 | -
NADK: NAD kinase | ATP + NAD+ => ADP + H+ + NADP+ | cytosol | 2.7.1.23 | LLMG_RS01965 | -
PMPK: Phosphomethylpyrimidine kinase | 4-Amino-2-methyl-5-phosphomethylpyrimidine + ATP => 2-Methyl-4-amino-5-hydroxymethylpyrimidine diphosphate + ADP | cytosol | 2.7.4.7 | LLMG_RS02355 or LLMG_RS06150 | -
TMPPP: Thiamine-phosphate diphosphorylase | 2-Methyl-4-amino-5-hydroxymethylpyrimidine diphosphate + 4-Methyl-5-(2-phosphoethyl)-thiazole + H+ => Diphosphate + Thiamin monophosphate | cytosol | 2.5.1.3 | LLMG_RS06155 | -
TMPK: Thiamine-phosphate kinase | ATP + Thiamin monophosphate <=> ADP + Thiamine diphosphate | cytosol | 2.7.4.16 | - | -
OMPDC: Orotidine-5'-phosphate decarboxylase | H+ + Orotidine 5'-phosphate => CO2 + UMP | cytosol | 4.1.1.23 | LLMG_RS05620 | -
NMNP: NMN permease | NMN [extracellular space] => NMN [cytosol] | several | - | LLMG_RS08645 | -
NMNAT: Nicotinamide-nucleotide adenylyltransferase | ATP + H+ + NMN => NAD+ + Diphosphate | cytosol | 2.7.7.18, 2.7.7.1 | LLMG_RS01240 or nadD | -
NOX: NADH oxidase | H+ + NADH + O2 => Hydrogen peroxide + NAD+ | cytosol | 1.6.3.3, 1.6.3.1 | LLMG_RS08890 or LLMG_RS02085 | -
NOX2: NADH oxidase H2O forming | 2 H+ + 2 NADH + O2 => 2 H2O + 2 NAD+ | cytosol | - | LLMG_RS02085 or LLMG_RS08890 | - Closed in the default model.
NADHPO: NADH peroxidase | Hydrogen peroxide + H+ + NADH => 2 H2O + NAD+ | cytosol | 1.11.1.1 | LLMG_RS02085 | - Closed in the default model.
PGCD: Phosphoglycerate dehydrogenase | 3-Phospho-D-glycerate + NAD+ => 3-Phosphohydroxypyruvate + H+ + NADH | cytosol | 1.1.1.95 | LLMG_RS02945 or LLMG_RS11240 | -
SPP: Sucrose-phosphate phosphatase | H2O + Sucrose 6-phosphate => Phosphate + Sucrose | cytosol | 3.1.3.24 | - | -
SUCR: Sucrose hydrolyzing enzyme | H2O + Sucrose => D-Fructose + D-Glucose | cytosol | 3.2.1.26, 3.2.1.10, 2.4.1.9, 2.4.1.10, 3.2.1.48, 3.2.1.20, 2.4.1.4 | LLMG_RS03845 | -
PPIabc: Diphosphate transport in via ABC system | ATP [cytosol] + H2O [cytosol] + Diphosphate [extracellular space] => ADP [cytosol] + H+ [cytosol] + Phosphate [cytosol] + Diphosphate [cytosol] | several | - | LLMG_RS09490 and LLMG_RS09495 and LLMG_RS09500 and LLMG_RS09505 and LLMG_RS09510 and LLMG_RS09515 | -
PPA: Inorganic diphosphatase | H2O + Diphosphate => H+ + 2 Phosphate | cytosol | 3.6.1.1 | LLMG_RS10000 | -
PSCVT: 3-phosphoshikimate 1-carboxyvinyltransferase | Phosphoenolpyruvate + Shikimate 5-phosphate <=> 5-O-(1-Carboxyvinyl)-3-phosphoshikimate + Phosphate | cytosol | 2.5.1.19 | LLMG_RS09640 | -
CHORS: Chorismate synthase | 5-O-(1-Carboxyvinyl)-3-phosphoshikimate => Chorismate + Phosphate | cytosol | 4.2.3.5 | LLMG_RS09680 | -
ICHORS: Isochorismate synthase | Chorismate <=> Isochorismate | cytosol | 5.4.4.2 | LLMG_RS09155 | -
PPND: Prephenate dehydrogenase | NAD+ + Prephenate => 3-(4-Hydroxyphenyl)pyruvate + CO2 + NADH | cytosol | 1.3.1.12 | LLMG_RS09645 | -
PPNDH: Prephenate dehydratase | H+ + Prephenate => CO2 + H2O + Phenylpyruvate | cytosol | 4.2.1.91, 4.2.1.51 | LLMG_RS09630 | -
PREN: Prenyl transferase | Farnesyl diphosphate + 4 Isopentenyl diphosphate => All-trans-Heptaprenyl diphosphate + 4 Diphosphate | cytosol | - | LLMG_RS01035 | -
VALt2r_copy1: L valine reversible transport via proton symport | H+ [extracellular space] + L-Valine [extracellular space] => H+ [cytosol] + L-Valine [cytosol] | several | - | - | - Closed in the default model.
SPODM: Superoxide dismutase | 2 H+ + 2 Superoxide anion => Hydrogen peroxide + O2 | cytosol | 1.15.1.1 | LLMG_RS02190 | -
TMDK2: Thymidine kinase GTPThymidine | GTP + Thymidine => DTMP + GDP + H+ | cytosol | - | LLMG_RS02890 | -
S6PG: Salicin 6 phosphate glucohydrolase | H2O + Salicin 6-phosphate => 2 Hydroxymethyl phenol + D-Glucose 6-phosphate | cytosol | 3.2.1.86 | LLMG_RS02245 | -
TMDPP: Thymidine phosphorylase | Phosphate + Thymidine <=> 2-Deoxy-D-ribose 1-phosphate + Thymine | cytosol | 2.4.2.4, 2.4.2.2 | deoA | -
TRE6PH: Trehalose-6-phosphate hydrolase | H2O + Alpha,alpha'-Trehalose 6-phosphate => D-Glucose 6-phosphate + D-Glucose | cytosol | 3.2.1.93, 3.2.1.122 | LLMG_RS03830 | -
TRDR: Thioredoxin reductase (NADPH) | H+ + NADPH + Oxidized thioredoxin => NADP+ + Reduced thioredoxin | cytosol | 1.8.1.9, 1.6.4.5 | LLMG_RS08000 or LLMG_RS04005 | -
GPDDA3: Glycerophosphodiester phosphodiesterase (Glycerophosphoserine) | Glycerophosphoserine + H2O => Glycerol 3-phosphate + H+ + L-Serine | cytosol | 3.1.4.46 | LLMG_RS11405 or LLMG_RS00415 | -
UDCPKr: Undecaprenol kinase (reversible) | ATP + Undecaprenol => ADP + H+ + Undecaprenyl phosphate | cytosol | - | LLMG_RS12440 | -
UDCPDPS: Undecaprenyl diphosphate synthase | Farnesyl diphosphate + 8 Isopentenyl diphosphate => 8 Diphosphate + Undecaprenyl diphosphate | cytosol | 2.5.1.31 | LLMG_RS05635 and LLMG_RS12110 | -
GPDDA5: Glycerophosphodiester phosphodiesterase (Glycerophosphoinositol) | Sn-Glycero-3-phospho-1-inositol + H2O => Glycerol 3-phosphate + H+ + Myo-Inositol | cytosol | 3.1.4.44 | LLMG_RS11405 or LLMG_RS00415 | -
XYLI1: Xylose isomerase | D-Xylose <=> D-Xylulose | cytosol | 5.3.1.5 | LLMG_RS05100 | -
ZNabc: Zinc transport via ABC system | ATP [cytosol] + H2O [cytosol] + Zinc [extracellular space] => ADP [cytosol] + H+ [cytosol] + Phosphate [cytosol] + Zinc [cytosol] | several | 3.6.3.5 | LLMG_RS12025 and LLMG_RS12030 and LLMG_RS12035 | -
ALCD2x: Alcohol dehydrogenase (ethanol) | Ethanol + NAD+ <=> Acetaldehyde + H+ + NADH | cytosol | 1.1.1.71, 1.1.1.1 | LLMG_RS04865 or LLMG_RS12215 | -
DHORD6: Dihydoorotic acid dehydrogenase NAD | (S)-Dihydroorotate + NAD+ => H+ + NADH + Orotate | cytosol | - | LLMG_RS05610 and LLMG_RS05615 | - Closed in the default model.
BGLA1: 6-phospho-beta-glucosidase | 6-Phospho-beta-D-glucosyl-(1,4)-D-glucose + H2O => D-Glucose 6-phosphate + D-Glucose | cytosol | - | LLMG_RS02245 or LLMG_RS08735 | -
GALUi: UTP-glucose-1-phosphate uridylyltransferase (irreversible) | D-Glucose 1-phosphate + H+ + UTP <=> Diphosphate + UDPglucose | cytosol | 2.7.7.9, 2.7.7.64 | LLMG_RS05650 | -
UDPGD: UDPglucose 6-dehydrogenase | H2O + 2 NAD+ + UDPglucose <=> 3 H+ + 2 NADH + UDP-D-glucuronate | cytosol | 1.1.1.22 | LLMG_RS08135 | -
GLCP: Glycogen phosphorylase | Glycogen + Phosphate => D-Glucose 1-phosphate | cytosol | - | LLMG_RS09360 and LLMG_RS09365 | -
GLGC: Glucose-1-phosphate adenylyltransferase | ATP + D-Glucose 1-phosphate + H+ => ADPglucose + Diphosphate | cytosol | 2.7.7.27 | glgC and LLMG_RS09375 | -
GLCS1: Glycogen synthase (ADPGlc) | ADPglucose => ADP + Glycogen + H+ | cytosol | 2.4.1.21 | LLMG_RS09370 and LLMG_RS00845 | -